EC 3.4.24.62: magnolysin

Other names: neurosecretory granule protease cleaving pro-ocytocin/neurophysin
Class: Hydrolases (EC 3.-.-.-) > Acting on peptide bonds (peptidases) (EC 3.4.-.-) > Metalloendopeptidases (EC 3.4.24.-)
Reaction catalysed:
- Hydrolysis of polypeptides with Arg or Lys in P1 and P2, e.g. to hydrolyze pro-oxytocin at -Lys-Arg-|-Ala-Val-. The specificity further depends on the organization of a beta-turn-alpha-helix of nine or more residues containing the paired basic amino acids near the center
Comments:
- Inhibited by EDTA.
